Organism: Schizosaccharomyces pombe (strain 972 / ATCC 24843) (Fission yeast)

Sub-pathway: S-adenosyl-L-methionine from L-methionine
Step 1 of 1: S-adenosylmethionine synthase, gene sam1, UniProt O60198, EC 2.5.1.6
  L-methionine + ATP + H2O = S-adenosyl-L-methionine + phosphate + diphosphate [RHEA:21080] PMID:10620770
  Cofactors: Mg(2+), K(+)
  Function: Catalyzes the formation of S-adenosylmethionine from methionine and ATP. The reaction comprises two steps that are both catalyzed by the same enzyme: formation of S-adenosylmethionine (AdoMet) and triphosphate, and subsequent hydrolysis of the triphosphate.
  Evidence for the pathway: experimental (PMID:10620770)

Pathway: S-adenosyl-L-methionine biosynthesis (amino-acid biosynthesis) in Schizosaccharomyces pombe (strain 972 / ATCC 24843) (Fission yeast).
